ORMDL3: pathway-derived functional interactions
Reactome functional interaction network. Organism: Homo sapiens.

- ORMDL3 inhibits (-) [inhibition] SPTLC1, SPTLC2, SPTLC3, SPTSSA, SPTSSB.